wwp2 (ZFIN:ZDB-GENE-000607-82)
Organism: Danio rerio
Type: Gene Ontology causal activity model

Annotated activities:
- wwp2 acts causally upstream of or within roof of mouth development [mutant phenotype: PMID 21427722]
Other statements:
- wwp2 (located in nucleus) [sequence similarity: PMID 21427722]